MNXR99332: Beta oxidation of long chain fatty acid

Reaction: NADH + acetyl-CoA + C16:3 fatty acyl-coa, derived from C18:3 = C18:4 fatty acyl-coa + CoA + NAD(+) + H2O
Not balanced or not checked.
Compounds:
- NADH (MNXM10; chebi:57945), C21H27N7O14P2, charge -2, SMILES NC(=O)C1=CN([C@@H]2O[C@H](COP(=O)([O-])OP(=O)([O-])OC[C@H]3O[C@@H](N4C=NC5=C4N=CN=C5N)[C@H](O)[C@@H]3O)[C@@H](O)[C@H]2O)C=CC1
- acetyl-CoA (MNXM1104266; chebi:57288), C23H34N7O17P3S, charge -4, SMILES CC(=O)SCCNC(=O)CCNC(=O)[C@H](O)C(C)(C)COP(=O)([O-])OP(=O)([O-])OC[C@H]1O[C@@H](N2C=NC3=C2N=CN=C3N)[C@H](O)[C@@H]1OP(=O)([O-])[O-]
- C16:3 fatty acyl-coa, derived from C18:3 (MNXM162666; biggM:c163_4Z_7Z_10Zcoa)
- C18:4 fatty acyl-coa (MNXM163334; biggM:c184_3Z_6Z_9Z_12Zcoa)
- CoA (MNXM727276; chebi:57287), C21H32N7O16P3S, charge -4, SMILES CC(C)(COP(=O)([O-])OP(=O)([O-])OC[C@H]1O[C@@H](N2C=NC3=C2N=CN=C3N)[C@H](O)[C@@H]1OP(=O)([O-])[O-])[C@@H](O)C(=O)NCCC(=O)NCCS
- NAD(+) (MNXM8; chebi:57540), C21H26N7O14P2, charge -1, SMILES NC(=O)C1=CC=C[N+]([C@@H]2O[C@H](COP(=O)([O-])OP(=O)([O-])OC[C@H]3O[C@@H](N4C=NC5=C4N=CN=C5N)[C@H](O)[C@@H]3O)[C@@H](O)[C@H]2O)=C1
- H2O (WATER; mnx:WATER), H2O, charge 0, SMILES [H]O[H]

The same reaction in each source database:
- BiGG FAOXC184_3Z_6Z_9Z_12Zm (Beta oxidation of long chain fatty acid): Acetyl-CoA + H+ + Nicotinamide adenine dinucleotide - reduced + C16:3 fatty acyl-coa, derived from C18:3 = Coenzyme A + H2O H2O + Nicotinamide adenine dinucleotide + C18:4 fatty acyl-coa
- BiGG FAOXC184_3Z_6Z_9Z_12Zx (Beta oxidation of long chain fatty acid): Acetyl-CoA + H+ + Nicotinamide adenine dinucleotide - reduced + C16:3 fatty acyl-coa, derived from C18:3 = Coenzyme A + H2O H2O + Nicotinamide adenine dinucleotide + C18:4 fatty acyl-coa
